Reactions and enzymes of one metabolic pathway
1. dTDP-4-amino-4,6-dideoxy-alpha-D-glucose + 2-oxoglutarate = dTDP-4-dehydro-6-deoxy-alpha-D-glucose + L-glutamate
   enzyme: dTDP-4-amino-4,6-dideoxy-D-glucose transaminase (EC 2.6.1.33); dTDP-4-amino-4,6-dideoxy-alpha-D-glucopyranose transaminase (EC 2.6.1.B6)
   note: natural substrates
   ids: KEGG R02773; MetaCyc 2.6.1.33-RXN; SABIO-RK 2650; BRENDA BR47685
2. dTDP-3-amino-3,4,6-trideoxy-alpha-D-glucose + 2-oxoglutarate = dTDP-3-dehydro-4,6-deoxy-alpha-D-glucose + L-glutamate
   enzyme: dTDP-3-amino-3,4,6-trideoxy-alpha-D-glucose transaminase (EC 2.6.1.106)
   note: natural substrates
   ids: KEGG R06426; MetaCyc RXN-12768; BRENDA BR49904
3. dTTP + alpha-D-glucose 1-phosphate = diphosphate + dTDP-alpha-D-glucose
   enzyme: glucose-1-phosphate thymidylyltransferase (EC 2.7.7.24) [Escherichia coli K-12 rfbA, rffH; Bacillus subtilis subsp. subtilis str. 168 rmlA]; UTP-monosaccharide-1-phosphate uridylyltransferase (EC 2.7.7.64) [Arabidopsis thaliana USP]; UTP-glucose-1-phosphate uridylyltransferase (EC 2.7.7.9) [Homo sapiens UGP2; Mus musculus Ugp2; Saccharomyces cerevisiae S288C UGP1, YHL012W; Escherichia coli K-12 galF, galU; Arabidopsis thaliana GLCNAC1PUT2, UGP1, UGP2, UGP3; Bacillus subtilis subsp. subtilis str. 168 gtaB, yngB, ytdA]
   note: natural substrates
   ids: KEGG R02328; MetaCyc DTDPGLUCOSEPP-RXN; SABIO-RK 2281,8935; BRENDA BR47871,BS426212
4. 2 S-adenosyl-L-methionine + dTDP-3-amino-3,4,6-trideoxy-alpha-D-glucopyranose = 2 S-adenosyl-L-homocysteine + dTDP-3-dimethylamino-3,4,6-trideoxy-alpha-D-glucopyranose
   enzyme: dTDP-3-amino-3,4,6-trideoxy-alpha-D-glucopyranose N,N-dimethyltransferase (EC 2.1.1.234); dTDP-3-amino-3,6-dideoxy-alpha-D-glucopyranose N,N-dimethyltransferase (EC 2.1.1.235)
   note: natural substrates
   ids: KEGG R06427; MetaCyc RXN-12767; BRENDA BR49870
5. dTDP-4-amino-4,6-dideoxy-alpha-D-glucopyranose + S-adenosyl-L-methionine + reduced acceptor = dTDP-3-dehydro-4,6-dideoxy-alpha-D-glucopyranose + NH3 + L-methionine + 5'-deoxyadenosine + acceptor
   enzyme: dTDP-4-amino-4,6-dideoxy-D-glucose ammonia-lyase (EC 4.3.1.30)
   note: radical SAM; The enzyme is involved in biosynthesis of TDP-D-desosamine. It contains an [4Fe-4S] cluster |CITS: [19746907]|. This enzyme is a member of the 'AdoMet radical' (radical SAM) family. The reaction starts by using an electron from the reduced form of the enzyme's [4Fe-4S] cluster to split S-adenosyl-L-methionine into methionine and the radical 5-deoxyadenosin-5'-yl.; natural substrates, generic
   ids: KEGG R08583; MetaCyc RXN-12769; BRENDA BR49954
6. dTDP-alpha-D-glucose = dTDP-4-dehydro-6-deoxy-alpha-D-glucose + H2O
   enzyme: dTDP-glucose 4,6-dehydratase (EC 4.2.1.46) [Escherichia coli K-12 rfbB, rffG; Bacillus subtilis subsp. subtilis str. 168 rfbB]; UDP-glucose 4,6-dehydratase (EC 4.2.1.76) [Homo sapiens TGDS; Mus musculus Tgds; Arabidopsis thaliana RHM1, RHM2, RHM3]
   note: natural substrates
   ids: KEGG R06513; MetaCyc DTDPGLUCDEHYDRAT-RXN; SABIO-RK 2648,8948; BRENDA BR425
Gene names in square brackets are Swiss-Prot proteins with that EC number.

Pathway: dTDP-D-desosamine biosynthesis (MetaCyc pathway; reactions matched in BKMS-react)